Possible Homo sapiens genes, matched automatically to the figure's text: GABPA, NFE2L2, PRKAA1, PRKAA2, PRKAB1, PRKAB2, PRKAG1, PRKAG2, PRKAG3, SIRT1, NFKB1

Caption: Cardiac metabolic flexibility under physiological and unbalanced dietary conditions. Balanced diets preserve cardiac metabolic flexibility through interconnected nutrient-sensing and redox pathways, including AMPK–SIRT1–PGC-1α and Nrf2. High-fat/high-sugar diets disrupt this network, promoting NF-κB-linked inflammatory and epigenetic signaling and maladaptive myocardial remodeling. ↑ indicates increase; ↓ indicates decrease. AMPK (AMP-activated protein kinase); SIRT1 (sirtuin1); PGC-1α (Peroxisome proliferator-activated receptor gamma coactivator 1-alpha); Nrf2 (nuclear factor erythroid 2-related factor 2); ROS (Reactive oxygen species); NF-κB (Nuclear factor kappa-light-chain-enhancer of activated B cells); miRNA (microRNA)
Paper: Nutritional Regulation of Cardiac Metabolism and Function: Molecular and Epigenetic Mechanisms and Their Role in Cardiovascular Disease Prevention. Lucia Capasso, et al. Nutrients. 2026 Jan;18(1). PMC12787921, F1
Pathway figure: Cardiac metabolic flexibility under physiological and unbalanced dietary conditions
